Type: synthetic organic, approved drug

Targets:
1. Cav1.3 (channel blocker, pore blocker; pIC50 5.8; guinea pig; PMID 15138660)
2. D2 receptor [Drd2] (antagonist; pKi 7.9; rat; PMID 7503767)

Ligand: cinnarizine